NAD biosynthesis from nicotinamide

Source: MetaCyc pathway diagram

Processes:
1. H+ + PRPP + nicotinamide => NMN + diphosphate
   catalysed by: nicotinamide phosphoribosyltransferase; NadV
2. NMN + ATP + H+ => NAD+ + diphosphate
   catalysed by: PNAT-3; NadR; nicotinamide mononucleotide adenylyltransferase 1; nicotinamide mononucleotide adenylyltransferase [multifunctional]; nicotinate nucleotide adenylyltransferase; NadM; nicotinamide mononucleotide adenylyltransferase 2; NadM (needs or is activated by sulfate)

Identifier: NAD-BIOSYNTHESIS-III
